MNXR134178: reaction in the MetaNetX namespace

Reaction: N-Succinyl-(R)-phenylglycine (MNXM168591) = N-Succinyl-(S)-phenylglycine (MNXM168593)
Not balanced or not checked.
Compounds:
- N-Succinyl-(R)-phenylglycine (MNXM168591; sabiorkM:24862)
- N-Succinyl-(S)-phenylglycine (MNXM168593; sabiorkM:24832), C18H15NO4, charge 0, SMILES O=C(O)CNC1=CC=C(C2=C3C=C(C=C2)C(=O)CCC3=O)C=C1
EC numbers: 5.1.1

The same reaction in each source database:
- SABIO-RK 9993: N-Succinyl-(S)-phenylglycine = N-Succinyl-(R)-phenylglycine
